Organism: Bacillus subtilis 168
Source: SubtiWiki

Genes in order:
1. yqgP (BSU_24870): intramembrane protease
2. yqgO (BSU_24880): unknown
3. glcK (BSU_24850): glucose kinase (D-glucose:ATP)
4. yqgS (BSU_24840): minor lipoteichoic acid synthase

Operon: yqgP to yqgS operon
